Complex: Endophilin B1-B2 mitochondria sequestration and mitophagy complex
Organism: Homo sapiens
Complex Portal accession: CPX-16424
Also called: EB1-EB2 complex

Form foci which translocate to damaged mitochondria. Required for efficient mitochondria sequestration and inner mitochondrial membrane protein degradation during mitophagy. Promotes mitochondrial sequestration by binding and shaping membrane, the Bin/Amphiphysin/Rvs (BAR) domains in both proteins inducing and stabilizing membrane curvature.

Properties: The dimerization domain of SH3GLB2 but not that of SH3GLB1 appears to mediate heterodimer formation.

Gene Ontology: mitochondrion (GO:0005739); mitophagy (GO:0000423)

Components:
- SH3GLB2 (Endophilin-B2, UniProt Q9NR46)
- SH3GLB1 (Endophilin-B1, UniProt Q9Y371)

hu.MAP: huMAP3_07495.1
Evidence: physical interaction evidence used in manual assertion (ECO:0000353); intact:EBI-52350480
References: PMID 11161816, PMID 27112121